Organism: Talaromyces atroroseus

Member: Atrochrysone carboxylic acid decarboxylase, gene UA08_09359, UniProt A0A1Q5Q699, EC 4.1.1.-
  (3R)-atrochrysone 2-carboxylate + H(+) => (3R)-atrochrysone + CO2 [RHEA:64264] PMID:31028901
  Function: Atrochrysone carboxylic acid decarboxylase; part of the gene cluster that mediates the biosynthesis of anthraquinones, compounds noted for their medicinal applications as antiviral, laxative, anti-inflammatory, immunosuppressive and antitumor agents (PubMed:31028901). Within the pathway, the atrochrysone carboxylic acid decarboxylase is responsible for the decarboxylation of atrochrysone carboxylic acid to yield atrochrysone (PubMed:31028901).
  Evidence for the pathway: experimental (PMID:31028901)

Pathway: Secondary metabolite biosynthesis in Talaromyces atroroseus.
